MIEN1 (Homo sapiens): relations recorded in Comparative Toxicogenomics Database
This database curates links between chemicals and genes. Its gene-to-gene pairs are inferred by rule, often only because both genes are linked to the same chemical, so the cited papers may not show a direct effect.

MIEN1 has its expression controlled by INS [PMID 28628672].
MIEN1 has its state changed by AQP7 [PMID 11972053, 32406909]; AQP9 [PMID 11972053, 19341753, 32406909]; AS3MT [PMID 28537708, 32406909]; CTSL [PMID 23968587, 32406909]; GSTO1 [PMID 16930657, 32406909]; PNP [PMID 12928150, 19248796, 32406909]; SLCO1B1 [PMID 16479312, 32406909].
MIEN1 is affected by 3-isobutyl-1-methyl-7H-xanthine [PMID 28628672]; Lactic Acid [PMID 30851411]; aflatoxin B1 [PMID 27153756]; aristolochic acid A [PMID 33212167]; arsenite(3-) [PMID 32406909]; benzo[a]pyrene [PMID 27901495]; bisphenol F [PMID 28628672]; cannabidiol [PMID 27932991]; cisplatin [PMID 27392435]; cyclosporin A [PMID 20106945]; dexamethasone [PMID 28628672]; doxorubicin [PMID 29803840]; hydrogen peroxide [PMID 20044591]; indometacin [PMID 28628672]; ivermectin [PMID 32959892]; valproic acid [PMID 23179753, 25979313, 27188386, 28001369].
MIEN1 is in a complex with G3BP1.